# gap junction beta-6 protein
KEGG ortholog K07625
Symbol: GJB6, CX30

[Diseases]
  Deafness, autosomal dominant (H00604)
  Deafness, autosomal recessive (H00605)
  Ectodermal dysplasia, Clouston type (H00648)

[Functional classification]
  KEGG Orthology (KO) > Not Included in Pathway or Brite > Unclassified: signaling and cellular processes > Structural proteins

[Genes in model organisms]
  Homo sapiens (human): GJB6
  Mus musculus (house mouse): Gjb6
  Rattus norvegicus (rat): Gjb6

[References]
  Dahl E et al. Molecular cloning and functional expression of mouse connexin-30,a gap junction gene highly expressed in adult brain and skin. J Biol Chem 271:17903-10 (1996) PMID:8663509
